Organism: Homo sapiens
EC: 1.2.1.88
Location: Mitochondrion matrix
General function: Involved in oxidoreductase activity
Specific function: Irreversible conversion of delta-1-pyrroline-5-carboxylate (P5C), derived either from proline or ornithine, to glutamate. This is a necessary step in the pathway interconnecting the urea and tricarboxylic acid cycles. The preferred substrate is glutamic gamma-semialdehyde, other substrates include succinic, glutaric and adipic semialdehydes.
Domains: Aldedh (PF00171)

Reactions
reaction R00245 (experimental data)
reaction R00707 (experimental data)
reaction R00708 (experimental data)
reaction R04444 (experimental data)
reaction R04445 (experimental data)
reaction R05051 (experimental data)

Associated metabolites
L-Glutamic gamma-semialdehyde; 1-Pyrroline-5-carboxylic acid; L-Glutamic acid; Pyrroline hydroxycarboxylic acid; 4-Hydroxy-L-glutamic acid; L-4-Hydroxyglutamate semialdehyde; NAD; NADP; NADPH; NADH; Famotidine; Water; Hydrogen Ion

Pathways
2-Hydroxyglutric Aciduria (D And L Form) (SMP00136); 4-Hydroxybutyric Aciduria/Succinic Semialdehyde Dehydrogenase Deficiency (SMP00243); Alanine, aspartate and glutamate metabolism (map00250); Arginine and proline metabolism (map00330); Arginine and proline metabolism (map00330); Arginine: Glycine Amidinotransferase Deficiency (AGAT Deficiency) (SMP00362); Creatine deficiency, guanidinoacetate methyltransferase deficiency (SMP00504); Glutamate Metabolism (SMP00072); Guanidinoacetate Methyltransferase Deficiency (GAMT Deficiency) (SMP00188); Homocarnosinosis (SMP00385); Hyperinsulinism-Hyperammonemia Syndrome (SMP00339); Hyperornithinemia with gyrate atrophy (HOGA) (SMP00505); Hyperornithinemia-hyperammonemia-homocitrullinuria [HHH-syndrome] (SMP00506); Hyperprolinemia Type I (SMP00361); Hyperprolinemia Type II (SMP00360); L-arginine:glycine amidinotransferase deficiency (SMP00507); L-proline degradation into L-glutamate; Ornithine Aminotransferase Deficiency (OAT Deficiency) (SMP00363); Prolidase Deficiency (PD) (SMP00207); Prolinemia Type II (SMP00208); Succinic semialdehyde dehydrogenase deficiency (SMP00567)

Gene Ontology
Biological process: proline biosynthetic process; cellular nitrogen compound metabolic process; 4-hydroxyproline catabolic process; proline catabolic process; proline catabolic process to glutamate
Cellular component: mitochondrial matrix
Component: mitochondrial matrix; mitochondrial part; cytoplasmic part; intracellular part; cell part
Function: 1-pyrroline-5-carboxylate dehydrogenase activity; oxidoreductase activity, acting on the ch-nh group of donors, nad or nadp as acceptor; oxidoreductase activity; catalytic activity; oxidoreductase activity, acting on the ch-nh group of donors
Molecular function: aldehyde dehydrogenase (NAD) activity; 1-pyrroline-5-carboxylate dehydrogenase activity; electron carrier activity
Process: glutamine family amino acid metabolic process; proline metabolic process; proline biosynthetic process; metabolic process; cellular amino acid metabolic process; cellular amino acid and derivative metabolic process; oxidation reduction; cellular metabolic process

References
PMID 14702039, PMID 15489334, PMID 16710414, PMID 1286669, PMID 18083107, PMID 8621661, PMID 1395511, PMID 8493898, PMID 9700195

Protein: Delta-1-pyrroline-5-carboxylate dehydrogenase, mitochondrial (gene ALDH4A1, UniProt P30038, HMDBP00156, locus 1p36); also called Aldehyde dehydrogenase family 4 member A1, P5C dehydrogenase